L-proline biosynthesis in Geotalea uraniireducens (strain Rf4) (Geobacter uraniireducens)

Class: Amino-acid biosynthesis

Sub-pathway: L-glutamate 5-semialdehyde from L-glutamate
Step 2 of 2: Gamma-glutamyl phosphate reductase, gene proA (Gura_4131), UniProt A5G906, EC 1.2.1.41
  L-glutamate 5-semialdehyde + phosphate + NADP(+) = L-glutamyl 5-phosphate + NADPH + H(+) [RHEA:19541]
  Location: Cytoplasm
  Evidence for the pathway: by sequence model
